MNXR182148: nitrate-inducible formate dehydrogenase

Reaction: ubiquinol-9 (MNXM1094084) + CO2 (MNXM13) = ubiquinone-9 (MNXM1363635) + H(+) (MNXM1) + formate (MNXM39)
Mass and charge balanced.
EC numbers: 1.1.5.6 (Transferred entry: 1.17.5.3)

The same reaction in each source database:
- ModelSEED rxn37051 (nitrate-inducible formate dehydrogenase; FDH-N; Fdh-N; FdnGHI; RXN-11237.c.metaexp.CPD-9957_UBIQUINONE-9; formate dehydrogenase N; formate dehydrogenase-N; formate:quinone oxidoreductase; nitrate inducible Fdn; nitrate inducible formate dehydrogenase): Formate + H+ + Ubiquinone-9 = CO2 + ubiquinol(9)
